XMP biosynthesis via salvage pathway in Escherichia coli (strain K12 / DH10B)

Class: Purine metabolism

Sub-pathway: XMP from xanthine
Step 1 of 1: Xanthine-guanine phosphoribosyltransferase, gene gpt (ECDH10B_0220), UniProt B1XDY1, EC 2.4.2.-, 2.4.2.22
  guanine + 5-phospho-alpha-D-ribose 1-diphosphate => GMP + diphosphate [RHEA:25424]
  xanthine + 5-phospho-alpha-D-ribose 1-diphosphate => XMP + diphosphate [RHEA:10800]
  hypoxanthine + 5-phospho-alpha-D-ribose 1-diphosphate => IMP + diphosphate [RHEA:17973]
  Cofactors: Mg(2+)
  Location: Cell inner membrane; Peripheral membrane protein
  Function: Purine salvage pathway enzyme that catalyzes the transfer of the ribosyl-5-phosphate group from 5-phospho-alpha-D-ribose 1-diphosphate (PRPP) to the N9 position of the 6-oxopurines guanine and xanthine to form the corresponding ribonucleotides GMP (guanosine 5'-monophosphate) and XMP (xanthosine 5'-monophosphate), with the release of PPi. To a lesser extent, also acts on hypoxanthine.
  Evidence for the pathway: by sequence model
